3-sulfinylpyruvic acid (Homo sapiens): relations recorded in Recon X
The pairs below are inferred automatically from reactions and complexes. Any citations are for those, not for the pair itself.

3-sulfinylpyruvic acid is produced from 2-oxoglutarate(2-) [PMID 3346220]; 3-sulfino-L-alanine(1-) [PMID 3346220].
3-sulfinylpyruvic acid is used to produce hydrogensulfite [PMID 3346220]; pyruvate [PMID 3346220].